One subsystem of iECB_1328, a genome-scale metabolic model of Escherichia coli B str. REL606: 13 reactions and 16 genes.

- Dopamine + H2O + O2 => 3,4-Dihydroxyphenylacetaldehyde + Hydrogen peroxide + Ammonium in the periplasm. 4-(2-Aminoethyl)-1,2-benzenediol:oxygen oxidoreductase(deaminating)(flavin-containing) (EC 1.4.3.4, 1.4.9.2, 1.4.3.21, 1.4.99.4), encoded by tynA. Rhea 27949, 27947; KEGG R04300; MetaNetX MNXR94989.
- Allantoin + H2O => Allantoate + H+ in the cytosol. Allantoinase (EC 3.5.2.5), encoded by allB. Rhea 30822, 30821; MetaNetX MNXR95769.
- Cyanate + 3 H+ + Bicarbonate => 2 CO2 + Ammonium in the cytosol. Cyanate aminohydrolase (EC 4.2.1.104), encoded by cynS. Rhea 11123, 11122; KEGG R10079; MetaNetX MNXR138188.
- NADH + 2 Nitric oxide + 2 O2 => H+ + NAD+ + 2 Nitrate in the cytosol. Nitric oxide dioxygenase (EC 1.14.12.17), encoded by hmpA. Rhea 19472, 19469; KEGG R05724; MetaNetX MNXR101996.
- NADPH + 2 Nitric oxide + 2 O2 => H+ + NADP+ + 2 Nitrate in the cytosol. Nitric oxide dioxygenase (EC 1.14.12.17), encoded by hmpA. Rhea 19465, 19467; KEGG R05725; MetaNetX MNXR101997.
- H+ + NADH + 2 Nitric oxide => H2O + Nitrous oxide + NAD+ in the cytosol. NADH:flavorubredoxin oxidoreductase (EC 1.7.1.14), encoded by norV and ygbD. Rhea 29610, 29609; KEGG R02492; MetaNetX MNXR101954.
- Nitrate [periplasm] + Ubiquinol-8 [cytosol] => H2O [periplasm] + Nitrite [periplasm] + Ubiquinone-8 [cytosol]. Nitrate reductase (Ubiquinol-8), encoded by (napB and napA) and napC and napG and napH. Rhea 29126, 29125; MetaNetX MNXR101987.
- 2 H+ [periplasm] + Nitrite [periplasm] + 3 Ubiquinol-8 [cytosol] => 2 H2O [periplasm] + Ammonium [periplasm] + 3 Ubiquinone-8 [cytosol]. Nitrite Reductase (Ubiquinole-8, periplasm), encoded by nrfA and nrfB and nrfC and nrfD. Rhea 29157, 29155; MetaNetX MNXR102064.
- 2 H+ [periplasm] + 3 Menaquinol 8 [cytosol] + Nitrite [periplasm] => 2 H2O [periplasm] + 3 Menaquinone 8 [cytosol] + Ammonium [periplasm]. Nitrite Reductase (Menaquinole-8, periplasm), encoded by nrfA and nrfB and nrfC and nrfD. Rhea 29164, 29166; MetaNetX MNXR102065.
- Menaquinol 8 [cytosol] + Nitrate [periplasm] => H2O [periplasm] + Menaquinone 8 [cytosol] + Nitrite [periplasm]. Nitrate reductase (Menaquinol-8) (periplasm) (EC 1.7.99.4), encoded by (napB and napA) and napC. MetaNetX MNXR101989.
- H2O + O2 + Phenethylamine => Hydrogen peroxide + Ammonium + Phenylacetaldehyde in the periplasm. Phenethylamine oxidase (EC 1.4.3.4, 1.4.3.22, 1.4.3.21, 1.4.3.6), encoded by tynA. Rhea 25268, 25267; KEGG R02613; MetaNetX MNXR102461.
- H2O + O2 + Tyramine => 4-Hydroxyphenylacetaldehyde + Hydrogen peroxide + Ammonium in the periplasm. Tyramine:oxygen oxidoreductase(deaminating)(flavin-containing) (periplasm) (EC 1.4.3.4, 1.4.3.22, 1.4.9.2, 1.4.3.21, 1.4.99.4), encoded by tynA. Rhea 30593, 30594; KEGG R02382; MetaNetX MNXR104996.
- H2O + 2 H+ + (-)-Ureidoglycolate => CO2 + Glyoxylate + 2 Ammonium in the cytosol. Ureidoglycolate hydrolase (EC 3.5.3.19, 3.5.1.116), encoded by allA. Rhea 19811, 19810; KEGG R00469; MetaNetX MNXR105091.

Subsystem: Nitrogen Metabolism